RHEA:11320: UDP-arabinose 4-epimerase

Enzyme classification: EC 5.1.3.5, UDP-arabinose 4-epimerase
Equation: UDP-beta-L-arabinopyranose = UDP-alpha-D-xylose
Left side:
- UDP-beta-L-arabinopyranose [UDP-β-L-arabinopyranose(2−)]: CHEBI:61457; formula C14H20N2O16P2, charge -2; SMILES O=c1ccn([C@@H]2O[C@H](COP(=O)([O-])OP(=O)([O-])O[C@H]3OC[C@H](O)[C@H](O)[C@H]3O)[C@@H](O)[C@H]2O)c(=O)[nH]1
Right side:
- UDP-alpha-D-xylose [UDP-α-D-xylose(2−)]: CHEBI:57632; formula C14H20N2O16P2, charge -2; SMILES O=c1ccn([C@@H]2O[C@H](COP(=O)([O-])OP(=O)([O-])O[C@H]3OC[C@@H](O)[C@H](O)[C@H]3O)[C@@H](O)[C@H]2O)c(=O)[nH]1
Reaction SMILES (left to right): O=C1C=CN([C@@H]2O[C@H](COP(=O)([O-])OP(=O)([O-])O[C@H]3OC[C@H](O)[C@H](O)[C@H]3O)[C@@H](O)[C@H]2O)C(=O)N1>>O=C1C=CN([C@@H]2O[C@H](COP(=O)([O-])OP(=O)([O-])O[C@H]3OC[C@@H](O)[C@H](O)[C@H]3O)[C@@H](O)[C@H]2O)C(=O)N1
Status: approved, chemically balanced.
Gene Ontology function: GO:0050373 UDP-arabinose 4-epimerase activity
Cross-references: KEGG R01473; MetaCyc UDP-ARABINOSE-4-EPIMERASE-RXN

Enzymes curated in Swiss-Prot (10 proteins, 3 organisms):
- Arabidopsis thaliana (Mouse-ear cress): At2g34850, Putative UDP-arabinose 4-epimerase 2 (O64749); UGE1, Bifunctional UDP-glucose 4-epimerase and UDP-xylose 4-epimerase 1 (Q42605; curator inference; PMID:19754426); UGE3, Bifunctional UDP-glucose 4-epimerase and UDP-xylose 4-epimerase 3 (Q8LDN8; experimental; PMID:19754426); At5g44480, Putative UDP-arabinose 4-epimerase 4 (Q9FI17); MUR4, UDP-arabinose 4-epimerase 1 (Q9SA77; experimental; PMID:12566589); At4g20460, Probable UDP-arabinose 4-epimerase 3 (Q9SUN3)
- Pisum sativum (Garden pea) (Lathyrus oleraceus): UGE1, Bifunctional UDP-glucose 4-epimerase and UDP-xylose 4-epimerase 1 (B0M3E8; experimental; PMID:19754426)
- Oryza sativa subsp. japonica (Rice): UEL-3, Probable UDP-arabinose 4-epimerase 3 (Q8H0B2); UEL-2, Probable UDP-arabinose 4-epimerase 2 (Q8H0B6); UEL-1, Probable UDP-arabinose 4-epimerase 1 (Q8H930)

Literature: PMID:19754426, PMID:12566589, PMID:13821949
